microRNA: hsa-miR-6749-5p
Species: Homo sapiens
Database: miRTarBase
Content: experimentally tested microRNA to target interactions; genes are those of the organism named

Weak evidence from HITS-CLIP, PMID 19536157 (1):
- SSTR3 (somatostatin receptor 3)

Weak evidence from HITS-CLIP, PMID 23824327 (1):
SNRPD3

Weak evidence from PAR-CLIP, PMID 22012620 (1):
- COL18A1 (collagen type XVIII alpha 1 chain)

Weak evidence from PAR-CLIP, PMID 23446348 (1):
- VDR (vitamin D receptor)

Weak evidence from PAR-CLIP, PMID 23592263 (3):
- CPLX1 (complexin 1)
- GNB1L (G protein subunit beta 1 like)
- MED16 (mediator complex subunit 16)

Weak evidence from PAR-CLIP, PMID 26701625 (2):
- NFIC (nuclear factor I C)
- PACS1 (phosphofurin acidic cluster sorting protein 1)

Weak evidence from PAR-CLIP, PMID 27292025 (3):
ADGRG3 CDKN1A CYP2C8
